MNXR186060: reaction in the MetaNetX namespace

Reaction: 3-hydroxy-1-(4-hydroxy-3-methoxyphenyl)propan-1-one (MNXM13295) = glutathione (MNXM490899) + (2S)-2-(glutathion-S-yl)-3-hydroxy-1-(4-hydroxy-3-methoxyphenyl)propan-1-one (MNXM7890)
Not balanced or not checked.
Compounds:
- 3-hydroxy-1-(4-hydroxy-3-methoxyphenyl)propan-1-one (MNXM13295; metacycM:CPD-11873), C10H12O4, charge 0, SMILES COC1=C(O)C=CC(C(=O)CCO)=C1
- glutathione (MNXM490899; chebi:57925), C10H16N3O6S, charge -1, SMILES [NH3+][C@@H](CCC(=O)N[C@@H](CS)C(=O)NCC(=O)[O-])C(=O)[O-]
- (2S)-2-(glutathion-S-yl)-3-hydroxy-1-(4-hydroxy-3-methoxyphenyl)propan-1-one (MNXM7890; metacycM:CPD-11866), C20H26N3O10S, charge -1, SMILES COC1=C(O)C=CC(C(=O)[C@H](CO)SC[C@H](NC(=O)CC[C@H]([NH3+])C(=O)[O-])C(=O)NCC(=O)[O-])=C1

The same reaction in each source database:
- ModelSEED rxn45028: GSH + GS-HPV I = HPV
